Photosynthesis in an organism that the file does not name
Subsystem of OptFlux repository model iCyj826, a genome-scale metabolic model of an organism that the file does not name. It holds 11 reactions and 55 genes.
The model file names no subsystems; reactions are grouped by the subsystem or pathway that their identifiers have in BiGG, VMH, KEGG or MetaCyc, so a group may be only a fragment of its pathway.

- Succinate [cytosol] + Plastoquinone A [periplasm] => Fumarate [cytosol] + Plastoquinol-9 [periplasm]. succinate dehydrogenase (periplasm) (EC 1.3.99.1), encoded by (Cyan7822_1551) and (Cyan7822_3071).
- 0.5 O2 + H+ + NADPH => H2O + NADP in the cytosol. Mehler reaction, NADPH depedent (EC 1.6.3.2), encoded by Cyan7822_2833 and Cyan7822_2829.
- 4 H+ [cytosol] + 2 Ferrocytochrome c6 [thylakoid Lumen] + 0.5 O2 [thylakoid Lumen] => 2 H+ [thylakoid Lumen] + 2 Ferricytochrome c6 [thylakoid Lumen] + H2O [thylakoid Lumen]. cytochrome c oxidase, synechocystis (2 protons) (EC 1.9.3.1), encoded by Cyan7822_4711 and Cyan7822_4712 and Cyan7822_4713 and Cyan7822_2810.
- 2 H+ [cytosol] + 2 Ferricytochrome c6 [thylakoid Lumen] + Plastoquinol-9 [thylakoid Lumen] => 4 H+ [thylakoid Lumen] + 2 Ferrocytochrome c6 [thylakoid Lumen] + Plastoquinone A [thylakoid Lumen]. cytochrome b6/f complex (EC 1.10.9.1), encoded by Cyan7822_0237 and Cyan7822_5195 and Cyan7822_0236 and Cyan7822_5196 and (Cyan7822_4125 orCyan7822_2810)and Cyan7822_4744 and Cyan7822_0195.
- 2 H+ [cytosol] + 2 Reduced ferredoxin [cytosol] + Plastoquinone A [thylakoid Lumen] => 2 Oxidized ferredoxin [cytosol] + Plastoquinol-9 [thylakoid Lumen]. Cyclic Electron Flow (EC 1.18.1.2), encoded by (Cyan7822_1057 and Cyan7822_0375) or (Cyan7822_1278 and Cyan7822_0375) or (Cyan7822_0088 and Cyan7822_0375) or (Cyan7822_0331 and Cyan7822_0375) or (Cyan7822_0333 and Cyan7822_0375).
- 0.5 O2 + Plastoquinol-9 => H2O + Plastoquinone A in the thylakoid Lumen. cytochrome oxidase bd (plastocianine-8: 2 protons) (lumen), encoded by Cyan7822_1641 and Cyan7822_1642.
- 2 H+ [cytosol] + H2O [thylakoid Lumen] + Plastoquinone A [thylakoid Lumen] + 2 Photosystem 2 photon [cytosol] => 2 H+ [thylakoid Lumen] + 0.5 O2 [thylakoid Lumen] + Plastoquinol-9 [thylakoid Lumen]. photosystem II, encoded by Cyan7822_1974 and Cyan7822_0161 and Cyan7822_0194 and (Cyan7822_1825 or Cyan7822_3753 or Cyan7822_1825) and Cyan7822_1257 and Cyan7822_1697 and Cyan7822_5532 and Cyan7822_4435 and Cyan7822_3563 and Cyan7822_2323 and Cyan7822_1353 and Cyan7822_3522 and Cyan7822_3867 and Cyan7822_1265 and Cyan7822_4404 and Cyan7822_3792 and Cyan7822_2685 and Cyan7822_5494.
- 2 H+ [cytosol] + 2 Oxidized plastocyanin [thylakoid Lumen] + Plastoquinol-9 [thylakoid Lumen] => 4 H+ [thylakoid Lumen] + 2 Reduced plastocyanin [thylakoid Lumen] + Plastoquinone A [thylakoid Lumen]. cytochrome b6/f complex (EC 1.10.9.1), encoded by Cyan7822_0237 and Cyan7822_5195 and Cyan7822_0236 and Cyan7822_5196 and Cyan7822_1140 and Cyan7822_4744 and Cyan7822_0195.
- 4 H+ [cytosol] + 0.5 O2 [thylakoid Lumen] + 2 Reduced plastocyanin [thylakoid Lumen] => 2 H+ [thylakoid Lumen] + H2O [thylakoid Lumen] + 2 Oxidized plastocyanin [thylakoid Lumen]. cytochrome c oxidase, synechocystis (2 protons) (EC 1.9.3.1), encoded by (Cyan7822_4711 and Cyan7822_4712 and Cyan7822_4713) and (Cyan7822_1140).
- 2 Oxidized ferredoxin [cytosol] + 2 Reduced plastocyanin [thylakoid Lumen] + 2 Photosystem 1 photon [cytosol] => 2 Reduced ferredoxin [cytosol] + 2 Oxidized plastocyanin [thylakoid Lumen]. photosystem I (plastocyanin), encoded by Cyan7822_4990 and Cyan7822_4988 and Cyan7822_0347 and Cyan7822_2988 and Cyan7822_4985 and Cyan7822_3150 and Cyan7822_3149 and (Cyan7822_5339 or Cyan7822_3382) and Cyan7822_3642 and Cyan7822_5171.
- 2 Oxidized ferredoxin [cytosol] + 2 Ferrocytochrome c6 [thylakoid Lumen] + 2 Photosystem 1 photon [cytosol] => 2 Reduced ferredoxin [cytosol] + 2 Ferricytochrome c6 [thylakoid Lumen]. photosystem I (ferrocytochrome), encoded by Cyan7822_4990 and Cyan7822_4988 and Cyan7822_0347 and Cyan7822_2988 and Cyan7822_4985 and Cyan7822_3150 and Cyan7822_3149 and (Cyan7822_5339 or Cyan7822_3382) and Cyan7822_3642 and Cyan7822_5171.